2-bromophenol
Homo sapiens, Comparative Toxicogenomics Database, MeSH C032038

2-bromophenol results in increased expression of mRNA:
- CYP11A1, CYP17A1, CYP19A1, HSD17B1, HSD17B4, HSD3B2, STAR (PMID 17447562)
